Organism: Mus musculus
Source: PhosphoSitePlus regulatory sites

Modified sites with a known effect (1):
- T93 phosphorylation: DLNSQRStCCCLLNA | function: acetylation; intracellular localization | process: transcription, inhibited | note: suppresses expression of PGC-1alpha; increases FoxoO1 acetylation and inhibits its transcriptional activity | PMID 22510882

Protein: Fcor (Foxo1 corepressor)
UniProt: P0DJI6
